EC 1.14.11.31: thebaine 6-O-demethylase

Class: Oxidoreductases (EC 1.-.-.-) > Acting on paired donors, with incorporation or reduction of molecular oxygen. The oxygen incorporated need not be derived from O2 (EC 1.14.-.-) > With 2-oxoglutarate as one donor, and incorporation of one atom each of oxygen into both donors (EC 1.14.11.-)
Reaction catalysed:
- thebaine + 2-oxoglutarate + O2 = neopinone + formaldehyde + succinate + CO2
Rhea reactions: thebaine + 2-oxoglutarate + O2 = neopinone + formaldehyde + succinate + CO2 (RHEA:27477)
Comments:
- Requires Fe(2+).
- Catalyzes a step in morphine biosynthesis.
- The product neopinione spontaneously rearranges to the more stable codeinone.
- The enzyme also catalyzes the 6-O-demethylation of oripavine to morphinone, with lower efficiency.
Cofactors recorded on its proteins: L-ascorbate (2), Fe cation (2)
Pathways recorded on its proteins:
- Alkaloid biosynthesis; morphine biosynthesis (2)

Swiss-Prot proteins (2 in 1 organisms):
- Papaver somniferum (Opium poppy): T6ODM (D4N500), CODM (D4N502)
